Category: Skin Abnormalities
Organism: Homo sapiens
Source: DisGeNet, disease

Members (10):
APAF1, CHUK, ERCC2, FGFR2, GORAB, IRF6, SOD2, SUPV3L1, TP63, ZNF469